Left side:
- (5E)-tetradecenoyl-CoA [(5E)-tetradecenoyl-CoA(4−)]: CHEBI:131943; formula C35H56N7O17P3S, charge -4; SMILES CCCCCCCC/C=C/CCCC(=O)SCCNC(=O)CCNC(=O)[C@H](O)C(C)(C)COP(=O)([O-])OP(=O)([O-])OC[C@H]1O[C@@H](n2cnc3c(N)ncnc32)[C@H](O)[C@@H]1OP(=O)([O-])[O-]
- oxidized [electron-transfer flavoprotein]: GENERIC:10685; reactive part FAD (CHEBI:57692)
- H(+) [hydron]: CHEBI:15378; formula H, charge 1; SMILES [H+]
Right side:
- (2E,5E)-tetradecadienoyl-CoA [(2E,5E)-tetradecadienoyl-CoA(4−)]: CHEBI:131944; formula C35H54N7O17P3S, charge -4; SMILES CCCCCCCC/C=C/C/C=C/C(=O)SCCNC(=O)CCNC(=O)[C@H](O)C(C)(C)COP(=O)([O-])OP(=O)([O-])OC[C@H]1O[C@@H](n2cnc3c(N)ncnc32)[C@H](O)[C@@H]1OP(=O)([O-])[O-]
- reduced [electron-transfer flavoprotein]: GENERIC:10686; reactive part FADH2 (CHEBI:58307)
Reaction SMILES (left to right): CCCCCCCC/C=C/CCCC(=O)SCCNC(=O)CCNC(=O)[C@H](O)C(C)(C)COP(=O)([O-])OP(=O)([O-])OC[C@H]1O[C@@H](N2C=NC3=C2N=CN=C3N)[C@H](O)[C@@H]1OP(=O)([O-])[O-].CC1=CC2=C(C=C1C)N(C[C@H](O)[C@H](O)[C@H](O)COP(=O)([O-])OP(=O)([O-])OC[C@H]1O[C@@H](N3C=NC4=C3N=CN=C4N)[C@H](O)[C@@H]1O)C1=NC(=O)[N-]C(=O)C1=N2.[H+]>>CCCCCCCC/C=C/C/C=C/C(=O)SCCNC(=O)CCNC(=O)[C@H](O)C(C)(C)COP(=O)([O-])OP(=O)([O-])OC[C@H]1O[C@@H](N2C=NC3=C2N=CN=C3N)[C@H](O)[C@@H]1OP(=O)([O-])[O-].CC1=CC2=C(C=C1C)N(C[C@H](O)[C@H](O)[C@H](O)COP(=O)([O-])OP(=O)([O-])OC[C@H]1O[C@@H](N3C=NC4=C3N=CN=C4N)[C@H](O)[C@@H]1O)C1=C(N2)C(=O)NC(=O)N1
Status: approved, chemically balanced.

Enzymes curated in Swiss-Prot (5 proteins, 5 organisms):
- Rattus norvegicus (Rat): Acadl, Long-chain specific acyl-CoA dehydrogenase, mitochondrial (P15650; physiological direction left-to-right; experimental; PMID:15466478, PMID:3968063)
- Homo sapiens (Human): ACADL, Long-chain specific acyl-CoA dehydrogenase, mitochondrial (P28330; physiological direction left-to-right; by similarity)
- Macaca fascicularis (Crab-eating macaque) (Cynomolgus monkey): ACADL, Long-chain specific acyl-CoA dehydrogenase, mitochondrial (Q60HI0; physiological direction left-to-right; by similarity)
- Mus musculus (Mouse): Acadl, Long-chain specific acyl-CoA dehydrogenase, mitochondrial (P51174; physiological direction left-to-right; by similarity)
- Sus scrofa (Pig): ACADL, Long-chain specific acyl-CoA dehydrogenase, mitochondrial (P79274; physiological direction left-to-right; by similarity)

Literature: PMID:15466478

These participants make up RHEA:49828: (5E)-tetradecenoyl-CoA + oxidized [electron-transfer flavoprotein] + H(+) = (2E,5E)-tetradecadienoyl-CoA + reduced [electron-transfer flavoprotein]
